# (3Z)-Phycoerythrobilin
KEGG compound C05912

## Properties
* Formula: C33H38N4O6
* Exact mass: 586.2791
* Mol weight: 586.68

## Reactions
* (3Z)-Phycocyanobilin <=> (3Z)-Phycoerythrobilin (R04978)
* 15,16-Dihydrobiliverdin + Reduced ferredoxin <=> (3Z)-Phycoerythrobilin + Oxidized ferredoxin (R05819, EC 1.3.7.3)
* (3Z)-Phycoerythrobilin + 2 Oxidized ferredoxin <=> Biliverdin + 2 Reduced ferredoxin (R09491, EC 1.3.7.6)

## Pathways
* Porphyrin metabolism (map00860)
* Biosynthesis of secondary metabolites (map01110)

## Cross-references
* PubChem: 8200
* ChEBI: 15618 36741
* J-GLOBAL: J2.372.358A
